Organism: Escherichia coli K-12 MG1655
EC: 3.1.21.1
General function: DNA catabolic process, endonucleolytic
Specific function: Has double-strand break activity.

## Gene Ontology
Function: deoxyribonuclease I activity; DNA catabolic process, endonucleolytic; endonuclease activity; periplasmic space

Protein: Endonuclease-1 (endA, b2945, UniProt P25736)